Caption: Schematic representation of the Ca2+ signals that influence the activity of BK and SK channels in UBSM to control the membrane potential. Depolarization during an action potential activates VDCCs, resulting in Ca2+ influx and a subsequent increase in average cytoplasmic [Ca2+]. Local Ca2+signalling from RyRs to BK channels (Ca2+ spark) is indicated (; ). Distant Ca2+signalling from VDCCs to RyRs is also shown (; this study). Activity of BK and SK channels depends on Ca2+ entry through VDCCs, although it is not known if this communication is local or distant. Pharmacological compounds used in this study to inhibit each pathway are indicated in italics. Although they were not a focus of the present study and they are not indicated on this diagram, KV channels also regulate UBSM action potential repolarization.
Paper: Differential regulation of SK and BK channels by Ca2+ signals from Ca2+ channels and ryanodine receptors in guinea-pig urinary bladder myocytes. Gerald M Herrera, et al. J Physiol. 2002 Jun 1;541(Pt 2):483-492. PMC2290319, F7
Pathway figure: Differential regulation of SK and BK channels by Ca2+ signals from Ca2+ channels and ryanodine receptors in guinea-pig urinary bladder myocytes
